Dlst: innate immunity interactions
Curated in InnateDB. Organism: Mus musculus.

- Complex of 291 interactors (physical association; G3bp1 rna, Mug1 rna, Sepsecs rna, Kif24 rna, Rtn3 rna, Tmem210 rna, Bpifb5 rna, Bcas1 rna, Mamld1 rna, 4933411K16Rik rna, Mfge8 rna, Tead3 rna, Cope rna, P4htm rna, Dnttip1 rna, Rab11fip2 rna, Dnajc10 rna, Src rna, Fbxo28 rna, Fstl4 rna, Mrpl15 rna, Zc3h10 rna, Mob3b rna, Mt4 rna, Bdkrb1 rna, Hmox1 rna, 6030452D12Rik rna, Ubr3 rna, Ikbke rna, Ctnna1 rna, Dcaf7 rna, Kndc1 rna, Camk1g rna, Dcaf5 rna, Hira rna, Ranbp2 rna, Kpnb1 rna, Mink1 rna, BC025446 rna, 1700019G17Rik rna, Ddx17 rna, Taar9 rna, Pgf rna, Mapk8ip2 rna, Rps2 rna, Slc25a4 rna, Chid1 rna, Slc25a1 rna, Pycrl rna, Tmprss3 rna, Gm6460 rna, Draxin rna, Tnxb rna, Fus rna, Rangap1 rna, Stk17b rna, Gtpbp6 rna, Fgfr4 rna, Miox rna, 2310061C15Rik rna, Tnrc6c rna, Nlrc5 rna, Epn1 rna, Dlst rna, Neu1 rna, Asb13 rna, Rere rna, Luc7l2 rna, Srsf1 rna, Ccnc rna, Ebf4 rna, Chd4 rna, Mknk2 rna, Hadh rna, Scarf2 rna, 2310036O22Rik rna, Acsf2 rna, Cxcr4 rna, Ddi2 rna, Mtch2 rna, Zfp692 rna, Ifngr2 rna, March6 rna, Rundc3a rna, Snhg3 rna, Kpna2 rna, Sox15 rna, BC005537 rna, Hdac10 rna, Pcsk7 rna, Npm3 rna, Pfkl rna, Gabarap rna, Serpina10 rna, Ddx51 rna, Sdk2 rna, Csnk1g2 rna, Pi4ka rna, Rnf115 rna, Sumo3 rna, Gnpat rna, Masp2 rna, Tbrg4 rna, Vamp2 rna, Sdf2l1 rna, Alg9 rna, Cth rna, Parvg rna, Tssk5 rna, Sh3rf1 rna, Zranb2 rna, Sec24c rna, Recql5 rna, Psmd6 rna, Parl rna, Rsl24d1 rna, Rnf5 rna, Mdn1 rna, Rab4b rna, Rexo1 rna, Thumpd3 rna, Atp13a2 rna, Pou2af1 rna, Timm23 rna, Chd3 rna, Tmbim6 rna, Ifrd2 rna, Srsf5 rna, Gnas rna, Smg5 rna, Hnrnpab rna, Mal rna, Pex19 rna, Srpr rna, Rnf4 rna, Olfr1163 rna, Traf2 rna, Bap1 rna, Aspa rna, Shisa5 rna, Acaca rna, Ddx50 rna, Olfr684 rna, Rbx1 rna, Coq6 rna, Dtnb rna, Eif4g1 rna, Morc2a rna, Opn5 rna, Anapc2 rna, Lrrc33 rna, Rabggtb rna, Pdia6 rna, Tcf3 rna, Glt8d1 rna, Wdr61 rna, Inhbb rna, Adnp2 rna, Ilf3 rna, Ubp1 rna, Ranbp3 rna, R3hdm1 rna, Mcm7 rna, Xrn2 rna, Hiat1 rna, Mcm4 rna, Pa2g4 rna, P2rx4 rna, Dand5 rna, Slc29a1 rna, Elovl1 rna, Ccna2 rna, Rbm38 rna, Dtymk rna, Appbp2 rna, ORF61 rna, Mef2d rna, Mkrn1 rna, Tkt rna, Ddx49 rna, Dgkz rna, Amy1 rna, Nat10 rna, Ankzf1 rna, Cabin1 rna, Ptp4a2 rna, Lactb2 rna, Pml rna, Imp3 rna, Polr2d rna, Bst2 rna, Emd rna, 2010204K13Rik rna, D4Wsu53e rna, Lrrc71 rna, Rcl1 rna, Arhgap23 rna, Ahcy rna, Bhlhe40 rna, Cyb5r1 rna, Bag3 rna, Ivns1abp rna, Lphn1 rna, Ak2 rna, Spcs3 rna, Tug1 rna, Nedd8 rna, B4galt1 rna, Pitpnm2 rna, 2410001C21Rik rna, Actc1 rna, Rasal1 rna, Rnf123 rna, TDPOZ1 rna, 1300001I01Rik rna, Xrcc6bp1 rna, Rer1 rna, Cyb5b rna, Pcnp rna, Stmn1 rna, Nup62 rna, Gna11 rna, Ncapd2 rna, Dpp7 rna, Vipas39 rna, Arfgap1 rna, Cd72 rna, Mll2 rna, Klhdc2 rna, Mll3 rna, Rmnd1 rna, 2810008D09Rik rna, Wdr77 rna, Slc35c2 rna, Tlk2 rna, Pdcd6 rna, Irf3 rna, Rgl2 rna, Rrnad1 rna, Clk1 rna, BC005624 rna, Zcchc17 rna, Fermt3 rna, Dync1li1 rna, Ing4 rna, Ace rna, Mettl22 rna, Tef rna, Dnaja3 rna, Pafah1b3 rna, Pdcd11 rna, Atp2a1 rna, Sall1 rna, Ctsa rna, Atg4d rna, Rbm6 rna, Slc25a12 rna, Psmb7 rna, Dctn2 rna, Ino80 rna, Chtop rna, Fbxl3 rna, Bmi1 rna, Csnk1d rna, Arl1 rna, Clcn4-2 rna, Tuba3a rna, Oxct1 rna, Trim25 rna, Tbc1d23 rna, Pnp rna, Mbtd1 rna, Trim11 rna, Akt3 rna, Kif1c rna, Prpsap1 rna, Smap2 rna, Larp1 rna, Olfr456 rna, Supt4h1 rna, Spata2 rna, Uhrf1bp1l rna, Sae1 rna). rna immunoprecipitation, B cell, spleen, PMID 23553835